Ugt1a1, UDP glucuronosyltransferase 1 family, polypeptide A1 (Mus musculus)
============================================================

Lipid-related gene in the LIPID MAPS Proteome Database (LMP003717). Gene ID 394436. UniProt Q63886.

Synonyms: Gnt1; UDPGT 1-1; UGT1A01; Udpgt-1a; UgtBr1
Alternate names: UDP-glucuronosyltransferase 1-1; UDPGT; UGT1*1; UGT1.1; UGT1-01; UDP-glucuronosyltransferase 1A1; UDP-glucuronosyltransferase 1 family, member 1; UDP-glucuronosyltransferase 1 family, polypeptide A1
Map Location: 1 D 1 44.55 cM
EC Number: 2.4.1.17
Catalytic Activity: UDP-glucuronate + acceptor = UDP + acceptor beta-D-glucuronoside.
Function: UDPGT is of major importance in the conjugation and subsequent elimination of potentially toxic xenobiotics and endogenous compounds.
Induction: By dioxin.
Similarity: Belongs to the UDP-glycosyltransferase family. {ECO:0000305}.
Subcellular Location: Microsome. Endoplasmic reticulum membrane {ECO:0000305}; Single-pass membrane protein {ECO:0000305}.
Subunit: Part of a large chaperone multiprotein complex comprising DNAJB11, HSP90B1, HSPA5, HYOU, PDIA2, PDIA4, PDIA6, PPIB, SDF2L1, UGT1A1 and very small amounts of ERP29, but not, or at very low levels, CALR nor CANX.
Tissue Specificity: Highly expressed in liver and at lower levels in colon, kidney, stomach and intestine. {ECO:0000269 PubMed:14672974}.
KEGG pathways: Chemical carcinogenesis; Steroid hormone biosynthesis
GO function: enzyme inhibitor activity (IEA); glucuronosyltransferase activity (ISA); retinoic acid binding (IEA); steroid binding (IEA)
GO process: acute-phase response (IEA); biphenyl catabolic process (IEA); cellular response to ethanol (IEA); cellular response to glucocorticoid stimulus (IEA); flavone metabolic process (IEA); flavonoid glucuronidation (IEA); liver development (IEA); negative regulation of cellular glucuronidation (IEA); organ regeneration (IEA); response to drug (IEA); response to lipopolysaccharide (IEA); response to nutrient (IEA); response to starvation (IEA); xenobiotic glucuronidation (IEA)
GO component: cytochrome complex (IEA); endoplasmic reticulum (IEA); integral component of plasma membrane (IDA)
Domains: UDP-glucuronosyl/UDP-glucosyltransferase